Category: Familial Atypical Mole Melanoma Syndrome
Organism: Homo sapiens
Source: DisGeNet, disease

Members (13):
1. ACD, BAP1, CDK4, CDKN2A, CDKN2B, CDKN2D, MC1R, MGMT, MITF, POT1, PTEN, TERF2IP, TERT